Reaction: acetyl-CoA + cys-1D-myo-inositol 2-deoxy-D-glucopyranoside = mycothiol (reduced) + CoA
Not balanced or not checked.
Compounds:
- acetyl-CoA (MNXM1104266; chebi:57288), C23H34N7O17P3S, charge -4, SMILES CC(=O)SCCNC(=O)CCNC(=O)[C@H](O)C(C)(C)COP(=O)([O-])OP(=O)([O-])OC[C@H]1O[C@@H](N2C=NC3=C2N=CN=C3N)[C@H](O)[C@@H]1OP(=O)([O-])[O-]
- cys-1D-myo-inositol 2-deoxy-D-glucopyranoside (MNXM731587; seedM:cpd15938)
- mycothiol (reduced) (MNXM726901; seedM:cpd15996)
- CoA (MNXM727276; chebi:57287), C21H32N7O16P3S, charge -4, SMILES CC(C)(COP(=O)([O-])OP(=O)([O-])OC[C@H]1O[C@@H](N2C=NC3=C2N=CN=C3N)[C@H](O)[C@@H]1OP(=O)([O-])[O-])[C@@H](O)C(=O)NCCC(=O)NCCS

The same reaction in each source database:
- ModelSEED: Acetyl-CoA + cys-1D-myo-inositol 2-deoxy-D-glucopyranoside = CoA + H+ + mycothiol (reduced)

Names: mycothiol synthase; MSHS

Source identifiers: ModelSEED rxn10796
MetaNetX MNXR145711
